MNXR132006: reaction in the MetaNetX namespace

Reaction: Apaf-1 + Caspase-9-XIAP complex = Apaf-1-Caspase-9-XIAP complex
Not balanced or not checked.

The same reaction in each source database:
- SABIO-RK 13391: Apaf-1 + Caspase-9-XIAP complex = Apaf-1-Caspase-9-XIAP complex
